MNXR203130: reaction in the MetaNetX namespace

Reaction: 2-methyl-1,3,5-trinitrocyclohex-2-en-1-ide + NADP(+) = H(+) + NADPH + 4-methyl-1,3,5-trinitrocyclohexa-2,4-dien-1-ide
Mass and charge balanced.
Compounds:
- 2-methyl-1,3,5-trinitrocyclohex-2-en-1-ide (MNXM1411681; chebi:231449), C7H8N3O6, charge -1, SMILES CC1=C([N+](=O)[O-])CC([N+](=O)[O-])C[C-]1[N+](=O)[O-]
- NADP(+) (MNXM5; chebi:58349), C21H25N7O17P3, charge -3, SMILES NC(=O)C1=CC=C[N+]([C@@H]2O[C@H](COP(=O)([O-])OP(=O)([O-])OC[C@H]3O[C@@H](N4C=NC5=C4N=CN=C5N)[C@H](OP(=O)([O-])[O-])[C@@H]3O)[C@@H](O)[C@H]2O)=C1
- H(+) (MNXM1; mnx:PROTON), H, charge 1, SMILES [H+]
- NADPH (MNXM738702; chebi:57783), C21H26N7O17P3, charge -4, SMILES NC(=O)C1=CN([C@@H]2O[C@H](COP(=O)([O-])OP(=O)([O-])OC[C@H]3O[C@@H](N4C=NC5=C4N=CN=C5N)[C@H](OP(=O)([O-])[O-])[C@@H]3O)[C@@H](O)[C@H]2O)C=CC1
- 4-methyl-1,3,5-trinitrocyclohexa-2,4-dien-1-ide (MNXM87346; chebi:231448), C7H6N3O6, charge -1, SMILES CC1=C([N+](=O)[O-])C[C-]([N+](=O)[O-])C=C1[N+](=O)[O-]

The same reaction in each source database:
- Rhea 80175: 4-methyl-1,3,5-trinitrocyclohexa-2,4-dien-1-ide + NADPH + H(+) = 2-methyl-1,3,5-trinitrocyclohex-2-en-1-ide + NADP(+)
